Schematic diagram illustrating the proposed interaction between CDH17 and Wnt/Beta-catenin pathway during HCC progression
Targeting Cadherin-17 Inactivates Wnt Signaling and Inhibits Tumor Growth in Liver Carcinoma. Ling Xiao Liu, et al. Hepatology. ;50(5):1453-1463. PMC3328302, F7

Schematic diagram illustrating the proposed interaction between CDH17 and Wnt/β-catenin pathway during HCC progression. The Wnt/β-catenin pathway is frequently activated during tumorigenesis. Genomic amplification and/or overexpression of CDH17 induces cadherin switch and initiates epithelial-mesenchymal transition, probably through destabilization of the E-cadherin/catenin complex, inhibition of GSK-3β/Axin-based proteosome activity, and activation of cyclooxygenase 2/cyclic adenosine monophosphate/protein kinase A signaling pathway. Thus, nuclear shuffling and accumulation of β-catenin would result in LEF/TCF-mediated transcription of Wnt-responsive genes, such as cyclin D1 leading to HCC cell proliferation and metastasis. Knockdown CDH17 expression by shRNA both in vitro and in vivo could inhibit tumor growth and enhance cell death, and the underlying antitumor mechanism involves relocalization of β-catenin to the cytoplasm and a concomitant reduction in cyclin D1 and an increase in Rb.

Candidate Homo sapiens genes, from OCR of the figure and alias matching: CTNNB1, MT-CO2, APC, CCND1, PCNA
